Organism: Homo sapiens
Source: DisGeNet, disease

Members (16):
1. BDNF, FGF2, GFAP, GRM8, ITGA1, ITGA2, ITGA4, ITGA5, ITGB1, ITGB3, ITGB4, KCNK3, MAPK1, MAPK3, TNFRSF21, TNR

Category: Gliosis